An illustration of the Hippo pathway's significance in ER+ breast cancer
Therapeutic innovations in triple negative breast cancer: integrating molecular targeting and monoclonal antibody strategies. Prince Ahad Mir, et al. Front Oncol. 2025;15(NA). PMC12504885, F16

An illustration of the Hippo pathway's significance in ER+ breast cancer. Overexpression of ZNF367 promotes metastasis and stimulates Hippo/YAP signaling via blocking LATS. Overexpression of USP9x promotes cell proliferation by deubiquitinating and stabilizing YAP1.NE and EPI suppress breast cancer by rapidly phos-phorylating YAP and retaining it in the cytoplasm. ZEB1, a transcriptional activator, interacts with YAPI to in-crease transcription. The connection between LATS1 and CRABP2 decreases LATS1 ubiquitination, which sup-presses cell invasion. The STARD13-correlated ceRNA network controls TAZ distribution and may decrease the stem cell nature of breast cancer by upregulating LATS1/2 [248]

Automatic matches of the figure's words to Homo sapiens gene names (unchecked): ZNF367, USP9X, MST1, LATS2, LATS1, ZEB1, CRABP2
